CLIC4: pathway-derived functional interactions
Reactome functional interaction network. Organism: Homo sapiens.

- CLIC4 is acted on by [expression control] EP300.